L-alanyl-D-glutamate(out) = L-alanyl-D-glutamate(in)
Rhea reaction RHEA:35127

Left side:
- L-alanyl-D-glutamate [L-alanyl-D-glutamate(1−)] (outside): CHEBI:61395; formula C8H13N2O5, charge -1; SMILES C[C@H]([NH3+])C(=O)N[C@H](CCC(=O)[O-])C(=O)[O-]
Right side:
- L-alanyl-D-glutamate [L-alanyl-D-glutamate(1−)] (inside): CHEBI:61395; formula C8H13N2O5, charge -1; SMILES C[C@H]([NH3+])C(=O)N[C@H](CCC(=O)[O-])C(=O)[O-]
Reaction SMILES (left to right): C[C@H]([NH3+])C(=O)N[C@H](CCC(=O)[O-])C(=O)[O-]>>C[C@H]([NH3+])C(=O)N[C@H](CCC(=O)[O-])C(=O)[O-]
Status: approved, transport across a membrane, chemically balanced.
